64Cu-DOTA-Y3-TATE
Homo sapiens, Comparative Toxicogenomics Database, MeSH C573096

Interactions in context:
- SSTR2 protein binds to and results in increased uptake of 64Cu-DOTA-Y3-TATE (PMID 22056254)
- TP53 protein affects the localization of 64Cu-DOTA-Y3-TATE (PMID 22056254)
